Impact of Host Diet on Wolbachia Titer in Drosophila
The Impact of Host Diet on Wolbachia Titer in Drosophila . Laura R. Serbus, et al. PLoS Pathog. 2015 Mar;11(3):e1004777. PMC4380406, F1

. Overview of the nutrient-induced TORC1 signaling pathway.

Automatic matches of the figure's words to Drosophila melanogaster gene names (unchecked): chico, Akt, Rheb, SREBP, S6k, Myc, Tsc1, tbc
Automatic matches of the figure's words to Homo sapiens gene names (unchecked): RHEB, MYC, TSC2, TSC1
Automatic matches of the figure's words to Mus musculus gene names (unchecked): Rheb, Myc, Tsc2, Tsc1
